Trimeric autotransporter adhesin AtaA (gene ATAA, UniProt K7ZP88, HMDBP14017); also called TAA AtaA, Type 5 secretion system autotransporter AtaA

Organism: Acinetobacter sp. Tol 5
Specific function: Responsible for autoagglutination, and for adhesion to abiotic and biotic surfaces such as polystyrene (PS), type I collagen, polypropylene (PP), polyvinylchloride (PVC), glass and stainless steel (SS). Adhesion is much stronger than that mediated by Yersinia YadA in a comparative assay. Confers autoagglutination and binding to PS, type I collagen, PP, PVC, glass and SS upon expression in Acinetobacter baylyi strain ADP1 (PubMed:23155410). Involved in rapid, irreversible adherence to polyurethane (PubMed:17090933). Forms an unusual biofilm (PubMed:31972092). An extended, surface exposed fiber binds to quartz crystals, PS and glass. It can be removed by washing in distilled water (PubMed:27305955, PubMed:28720107).
Domains: ESPR (PF13018), YadA_anchor (PF03895), YadA_head (PF05658), YadA_stalk (PF05662)

Associated metabolites
Polypropylene

Gene Ontology
Biological process: protein transport; cell adhesion; pathogenesis
Cellular component: cell outer membrane; cell surface; integral to membrane

References
PMID 23155410, PMID 17090933, PMID 23893702, PMID 27074146, PMID 27305955, PMID 28720107, PMID 31653547, PMID 26698633